Acebutolol Action Pathway
Source: PathBank, through Pathway Commons. Organism: Homo sapiens.
The pairs below are inferred automatically from reactions and complexes. Any citations are for those, not for the pair itself.

Relations between its molecules:
Each of ABCC8, ABCC9, KCNA5, KCND3, KCNE1, KCNE2, KCNH2, KCNIP2, KCNJ11, KCNJ2, KCNJ3, KCNJ4, KCNJ5, KCNJ8, KCNK1, KCNQ1 catalyses a step that precedes the step catalysed by ATP1A1, ATP1A2, ATP1A3, ATP1A4, ATP1B1, ATP1B2, ATP1B3, FXYD2 [PMID 2430951, 2477373, 2559024, 2838329, 8798450, 8918259 and 64 more]; HCN4.
Each of ALG10B, SNTA1, SNTB1, SNTB2 catalyses a step that precedes the step catalysed by ATP1A1, ATP1A2, ATP1A3, ATP1A4, ATP1B1, ATP1B2, ATP1B3, FXYD2, HCN4.
Each of ATP1A1, ATP1A2, ATP1A3, ATP1A4, ATP1B1, ATP1B2, ATP1B3, FXYD2 catalyses a step that precedes the step catalysed by ABCC8, ABCC9, KCNA5, KCND3, KCNE1, KCNE2, KCNH2, KCNIP2, KCNJ11, KCNJ2, KCNJ3, KCNJ4, KCNJ5, KCNJ8, KCNK1, KCNQ1 [PMID 2430951, 2477373, 2559024, 2838329, 8798450, 8918259 and 64 more]; ALG10B, SNTA1, SNTB1, SNTB2; DLG1, SCN5A, SCNN1A, SCNN1B, SCNN1D, SCNN1G [PMID 1309946, 1325650, 2430951, 2477373, 2559024, 2838329 and 51 more]; SLC8A1 [PMID 1374913, 2430951, 2477373, 2559024, 2838329, 8021246 and 12 more].
Each of CACNA1C, CACNA2D2, CACNB1, TRPV5 catalyses a step that precedes the step catalysed by RYR2; SLC8A1 [PMID 1309948, 1374913, 2457808, 2844759, 5961668, 6218823 and 54 more].
Each of CACNA1G, CACNA1H catalyses a step that precedes the step catalysed by RYR2, SLC8A1.
Each of DLG1, SCN5A, SCNN1A, SCNN1B, SCNN1D, SCNN1G catalyses a step that precedes the step catalysed by ATP1A1, ATP1A2, ATP1A3, ATP1A4, ATP1B1, ATP1B2, ATP1B3, FXYD2 [PMID 1309946, 1325650, 2430951, 2477373, 2559024, 2838329 and 51 more]; HCN4.
HCN4 catalyses a step that precedes the step catalysed by ABCC8, ALG10B, DLG1, KCNA5, KCND3, KCNE1, KCNE2, KCNH2, KCNIP2, KCNJ2, KCNJ3, KCNJ4, KCNJ5, KCNJ8, KCNK1, KCNQ1, SCN5A, SCNN1A, SCNN1B, SCNN1D, SCNN1G, SLC8A1, SNTA1, SNTB1, SNTB2; ABCC9, KCNJ11 [PMID 9023774, 9230439, 9452476, 9831708, 10025409, 10219239 and 55 more].
SLC8A1 catalyses a step that precedes the step catalysed by ATP1A1, ATP1A2, ATP1A3, ATP1A4, ATP1B1, ATP1B2, ATP1B3, FXYD2 [PMID 1374913, 2430951, 2477373, 2559024, 2838329, 8021246 and 12 more]; CACNA1C, CACNA2D2, CACNB1, TRPV5 [PMID 1309948, 1374913, 2457808, 2844759, 5961668, 6218823 and 54 more]; CACNA1G, CACNA1H, HCN4.
Each of ABCC8, ABCC9, KCNA5, KCND3, KCNE1, KCNE2, KCNH2, KCNIP2, KCNJ11, KCNJ2, KCNJ3, KCNJ4, KCNJ5, KCNJ8, KCNK1, KCNQ1 controls transport of the chemical potassium(1+) [PMID 9023774, 9230439, 9452476, 9831708, 10025409, 10219239 and 51 more].
Each of ALG10B, DLG1 controls transport of the chemical potassium(1+).
Each of ATP1A1, ATP1A2, ATP1A3, ATP1A4, ATP1B1, ATP1B2, ATP1B3 controls transport of the chemical sodium(1+) [PMID 2430951, 2477373, 2559024, 2838329, 8798450, 8918259 and 7 more]; potassium(1+) [PMID 2430951, 2477373, 2559024, 2838329, 8798450, 8833915 and 10 more].
Each of CACNA1C, CACNA2D2 controls transport of the chemical calcium(2+) [PMID 1309948, 2457808, 2844759, 5961668, 6218823, 7641683 and 63 more].
Each of CACNA1G, CACNA1H controls transport of the chemical calcium(2+).
Each of CACNB1, TRPV5 controls transport of the chemical calcium(2+) [PMID 1309948, 2457808, 2844759, 5961668, 6218823, 8107964 and 49 more].
FXYD2 controls transport of the chemical potassium(1+), sodium(1+) [PMID 2430951, 2477373, 2559024, 2838329, 8798450, 8918259 and 7 more].
HCN4 controls transport of the chemical sodium(1+); potassium(1+) [PMID 9023774, 9230439, 9452476, 9831708, 10025409, 10219239 and 51 more].
RYR2 controls transport of the chemical calcium(2+) [PMID 2298749, 2321095, 2536303, 7588753, 8809036, 9395096 and 10 more].
Each of SCN5A, SCNN1A, SCNN1B, SCNN1D, SCNN1G controls transport of the chemical sodium(1+) [PMID 1309946, 1325650, 7720699, 8626462, 8987816, 9037075 and 38 more].
SLC8A1 controls transport of the chemical calcium(2+), sodium(1+) [PMID 1374913, 8021246, 12406570, 20298697, 26421717].
Each of SNTA1, SNTB1, SNTB2 controls transport of the chemical sodium(1+).
Found in complexes with one another: ATP1A1, ATP1A2, ATP1A3, ATP1A4, ATP1B1, ATP1B2, ATP1B3, FXYD2 [PMID 14681455, 18075585, 19542013, 21228272, 25772291, 35803952 and 1 more].
Found in complexes with one another: ABCC8, ABCC9, KCNJ11, KCNJ8 [PMID 9182806, 9382894, 9488482, 9831708, 10194514, 14681455 and 6 more].
Found in complexes with one another: SCN5A, SNTA1, SNTB1, SNTB2 [PMID 14681455, 19899002, 29068540].
Found in complexes with one another: ALG10B, KCNE2, KCNH2 [PMID 10219239, 14681455].
Found in complexes with one another: CACNA1C, CACNA2D2, CACNB1.
Found in complexes with one another: CACNA1G, CACNA1H.
Found in complexes with one another: DLG1, KCNA5.
Found in complexes with one another: KCND3, KCNIP2.
Found in complexes with one another: KCNE1, KCNQ1 [PMID 12623297, 14681455, 20974964, 25037568].
Found in complexes with one another: KCNJ2, KCNJ4.
Found in complexes with one another: KCNJ3, KCNJ5 [PMID 9478984, 9765280, 14681455].
Found in complexes with one another: TPM1, TPM2.

Genes (45): ABCC8, ABCC9, ALG10B, ATP1A1, ATP1A2, ATP1A3, ATP1A4, ATP1B1, ATP1B2, ATP1B3, CACNA1C, CACNA1G, CACNA1H, CACNA2D2, CACNB1, DLG1, FXYD2, HCN4, KCNA5, KCND3, KCNE1, KCNE2, KCNH2, KCNIP2, KCNJ11, KCNJ2, KCNJ3, KCNJ4, KCNJ5, KCNJ8, KCNK1, KCNQ1, RYR2, SCN5A, SCNN1A, SCNN1B, SCNN1D, SCNN1G, SLC8A1, SNTA1, SNTB1, SNTB2, TPM1, TPM2, TRPV5
Small molecules (3): calcium(2+); potassium(1+); sodium(1+)